A glycan

## Properties
- Mass: 1541.4 (Asn)
- Composition: (Glc)2 (GlcNAc)2 (Man)5 (Asn)1

Name of this glycan: (Glc)2 (GlcNAc)2 (Man)5 (Asn)1
KEGG glycan G10810

## Cross-references
- CCSD
- GlyTouCan: G88334IC
- JCGGDB: JCGG-STR000140
